Regulator: GRIK1
Type: protein
Organism: Homo sapiens
Identifier: P39086
Protein name: Glutamate receptor ionotropic, kainate 1

Targets:
GRIK1 up-regulates Excitatory_synaptic_transmission (phenotype) (indirect). PMID 24564659
GRIK1 up-regulates the quantity of D-serine (small molecule) by relocalization. PMID 12393813
GRIK1 up-regulates the quantity of calcium(2+) (small molecule) by relocalization. PMID 29953871